N(7)-methylguanine-tRNA biosynthesis in Dictyostelium discoideum (Social amoeba)

Class: tRNA modification

Member: tRNA (guanine-N(7)-)-methyltransferase, gene mettl1, UniProt Q551M3, EC 2.1.1.33
  guanosine(46) in tRNA + S-adenosyl-L-methionine = N(7)-methylguanosine(46) in tRNA + S-adenosyl-L-homocysteine [RHEA:42708]
  Location: Nucleus
  Evidence for the pathway: by sequence model
Member: tRNA (guanine-N(7)-)-methyltransferase non-catalytic subunit wdr4, gene wdr4, UniProt Q54UI3
  Location: Nucleus
  Function: Required for the formation of N(7)-methylguanine at position 46 (m7G46) in tRNA. In the complex, it is required to stabilize and induce conformational changes of the catalytic subunit.
  Evidence for the pathway: by sequence model
